RAP2.7 regulon
Arabidopsis thaliana, ATRM (Arabidopsis Transcriptional Regulatory Map)

Regulator gene: AT2G28550, uncharacterized protein

Repressed targets (1):
- FT (AT1G65480), PEBP (phosphatidylethanolamine-binding protein) family protein: PMID 17890372, 19154317
